1,2-diaminobenzene
Homo sapiens, Comparative Toxicogenomics Database, MeSH C034193

Interactions in context:
- CAT protein inhibits the reaction [Tetradecanoylphorbol Acetate results in increased oxidation of 1,2-diaminobenzene] (PMID 3030588)
- GPR75-ASB3 gene SNP affects the susceptibility to 1,2-diaminobenzene (PMID 25622337)
- KDM4C gene SNP affects the susceptibility to 1,2-diaminobenzene (PMID 25622337)
- MPO protein results in increased oxidation of 1,2-diaminobenzene (PMID 3030588)
- Tetradecanoylphorbol Acetate promotes the reaction [MPO protein results in increased oxidation of 1,2-diaminobenzene] (PMID 3030588)
